XX inhibition of sodium iodide symporter and subsequent adverse neurodevelopmental outcomes
Organism: Homo sapiens. WikiPathways WP5736.
Classified as: brain disease pathway; thyroid follicular cell

Molecular Adverse Outcome Pathway for AOP 65, "XX Inhibition of Sodium Iodide Symporter and Subsequent Adverse Neurodevelopmental Outcomes in Mammals". Key Event nodes and the relationships between them are from AOP-Wiki RDF 97191db (2026-08-01); the green pathway nodes are the molecular pathways mapped to each Key Event and approved in the molAOP Builder (snapshot 2026-08-13). The source AOP was developed in a non-human species; the mapped molecular pathways are human.

Steps of the pathway (the order is not curated; it follows the arrows of the diagram):
1. KE186: Altered, Neuroanatomy -- [Hippocampal synaptogenesis and neurogenesis]
2. KE186: Altered, Neuroanatomy leads to KE192: Altered, Neurophysiology
3. KE192: Altered, Neurophysiology -- [Hippocampal synaptogenesis and neurogenesis]
4. KE192: Altered, Neurophysiology leads to KE402: Cognitive function, decreased
5. KE424: Inhibition, Na+/I- symporter (NIS) leads to KE277: Thyroid hormone synthesis, Decreased
6. KE277: Thyroid hormone synthesis, Decreased -- [Thyroxine (thyroid hormone) production]
7. KE277: Thyroid hormone synthesis, Decreased leads to KE281: Thyroxine (T4) in serum, Decreased
8. KE281: Thyroxine (T4) in serum, Decreased -- [Thyroxine (thyroid hormone) production]
9. KE281: Thyroxine (T4) in serum, Decreased leads to KE280: Thyroxine (T4) in neuronal tissue, Decreased
10. KE281: Thyroxine (T4) in serum, Decreased leads to KE402: Cognitive function, decreased

Linked pathways: Thyroxine (thyroid hormone) production; Hippocampal synaptogenesis and neurogenesis
Notes on components:
- [Thyroxine (thyroid hormone) production]: molAOP Builder mapping: high confidence, other connection; assessment relationship=bidirectional, basis=known, specificity=specific, coverage=complete; approved 2026-08-10T12:03:55.616057
- [Thyroxine (thyroid hormone) production]: molAOP Builder mapping: high confidence, causative connection; assessment relationship=None, basis=None, specificity=None, coverage=None; approved 2026-03-03T08:48:33.834124
- [Hippocampal synaptogenesis and neurogenesis]: molAOP Builder mapping: medium confidence, other connection; assessment relationship=bidirectional, basis=likely, specificity=includes, coverage=minor; approved 2026-08-11T11:44:31.953027
- [Hippocampal synaptogenesis and neurogenesis]: molAOP Builder mapping: medium confidence, causative connection; assessment relationship=causative, basis=likely, specificity=includes, coverage=minor; approved 2026-08-11T11:44:43.390981
References:
- Martens M et al. (2022) Providing Adverse Outcome Pathways from the AOP-Wiki in a Semantic Web Format to Increase Usability and Accessibility of the Content Appl In Vitro Toxicol. PMID 35388368
- Martens M et al. (2018) Introducing WikiPathways as a Data-Source to Support Adverse Outcome Pathways for Regulatory Risk Assessment of Chemicals and Nanomaterials Front Genet. PMID 30622555